PKN2 (protein kinase N2)
Homo sapiens, PhosphoSitePlus kinase-substrate dataset

Notation: residue and position, then seven residues on each side, with modifiable residues in lower case

Substrates (2):
- MEFV (MEFV innate immunity regulator, pyrin): S208 VRLRRNAssAGRLQG (in vitro); S242 SGKMRPRsLEVTIST (in vitro)
- NOS3 (nitric oxide synthase 3): S1179 RIRtQsFsLQERQLR (in vivo and in vitro)
